Pathway figure: Ricin-induced activation of cell signaling pathways and downstream formation of damage mediators
Paper: Treatments for Pulmonary Ricin Intoxication: Current Aspects and Future Prospects. Yoav Gal, et al. Toxins (Basel). 2017 Oct;9(10):311. PMC5666358, F1

Caption: Ricin-induced activation of cell signaling pathways and downstream formation of damage mediators. (1) The ribotoxic stress response characterized by MAP3K (PKR and ZAK) activation of MAPK (p38 and JNK) signaling; (2) The nuclear factor kappa B pathway, which is activated upon IкK-induced IкB phosphorylation and degradation; (3) NALP3 inflammasome-mediated IL-1β activation; (4) Apoptotic cell death attributed to pro-apoptotic caspase activation; (5) Proinflammatory cytokines and damage mediators released upon activation of the various signal transduction pathways activated by ricin.
